Relations of Homo sapiens SCARNA1 in Comparative Toxicogenomics Database, through Pathway Commons

SCARNA1 is affected by aristolochic acid A [PMID 33212167]; pentanal [PMID 26079696].